A drug

Properties:
- Formula: C22H44O2
- Exact mass: 340.3341
- Mol weight: 340.58

Efficacy:
- Pharmaceutic aid (surfactant)

The drug described above: Butyl stearate (NF)
KEGG drug D10681
Also called: N-Butyl stearate

Cross-references:
- CAS: 123-95-5
- PubChem: 254741642
